superpathway of ergosterol biosynthesis I

Organisms with evidence: Saccharomyces cerevisiae
Source: MetaCyc
The source copy stores no step order; order and directions below are inferred from shared metabolites.

Identifier: ERGOSTEROL-SYN-PWY
Synonyms: superpathway of ergosterol biosynthesis I (fungi)
Pathway class: Ergosterol Biosynthesis
Sub-pathways: lanosterol biosynthesis; mevalonate pathway I (eukaryotes and bacteria); trans, trans-farnesyl diphosphate biosynthesis; ergosterol biosynthesis I; zymosterol biosynthesis; epoxysqualene biosynthesis
Linked pathways: acetyl-CoA -> pyruvate decarboxylation to acetyl CoA I
Expected taxonomic range: Fungi
Key reactions: farnesyl diphosphate synthase; mevalonate diphosphate decarboxylase; 3-hydroxy-3methylglutary-CoA reductase
References: PMID 8277826, 12531182, 14638499, 11815273, 8561481

Summary:
ergosterol is a major constituent of the fungal plasma membrane [PMID 8561481]. Only the very last part of this pathway (starting at zymosterol) is fungal-specific. Most of the pathway is shared between yeast and other organisms whose plasma membranes are composed predominantly of other types of sterols, (e.g. cholesterol).

This superpathway describes the complete pathway for the synthesis of ergosterol from the central metabolite acetyl-CoA. It includes several subpathways, including the mevalonate pathway I, which describes the synthesis of the isopreoid building blocks dimethylallyl diphosphate and isopentenyl diphosphate, trans, trans-farnesyl diphosphate biosynthesis, which describes the synthesis of this central intermediate, which feeds into many different metabolic routes, epoxysqualene biosynthesis, which describes the first committed step for the synthesis of sterols, generating (3S)-2,3-epoxy-2,3-dihydrosqualene, and finally the pathways for zymosterol biosynthesis and ergosterol biosynthesis I.

In Saccharomyces cerevisiae, some of the steps in the pathway are essential for viability [PMID 8277826]. As a result, this pathway has been the subject of intensive investigation as a target of antifungal drugs [PMID 11815273]. The major target of azole antifungal drugs is cytochrome P450 51, a member of the cytochrome P450 family encoded by the gene ERG11. The specific target of allylamine drugs such as terbinafine (known as Lamisil) is squalene monooxygenase, encoded by the ERG1 gene [PMID 14638499]. Mutations in the genes encoding these enzymes and others in the pathway, as well as alterations in the expression levels of the pathway constituents, can lead to antifungal drug resistance [PMID 11815273].

Even though the pathway is very common in fungi, it is not universally present; for example, Pneumocystis carinii plasma membranes lack ergosterol [PMID 12531182].

Reactions in order:
1. 2 acetyl-CoA <=> acetoacetyl-CoA + coenzyme A (EC 2.3.1.16, 2.3.1.9; ACETYL-COA-ACETYLTRANSFER-RXN)
   enzyme: acetyl-CoA C-acetyltransferase [Pseudomonas simiae], encoded by PS417_10515 (A0A1N7U0F8)
   enzyme: acetyl-CoA acetyltransferase [Homo sapiens], encoded by ACAT1 (P24752); activated by Na+ (allosteric), K+ (allosteric)
   enzyme: acetyl-CoA C-acetyltransferase [Enterococcus faecalis], encoded by mvaE (Q9FD70); inhibited by coenzyme A (competitive)
   enzyme: acetyl-CoA acetyltransferase [Clostridium kluyveri], encoded by thlA1 (A5N3I5); cofactors: L-selenomethionine
   enzyme: acetyl-CoA C-acetyltransferase, gene not recorded (protein acetyl-CoA C-acetyltransferase monomer)
   enzyme: acetyl-CoA acetyltransferase [Cupriavidus necator], encoded by phbA (H16_A1438)
   enzyme: acetyl-CoA C-acetyltransferase [Cupriavidus necator], encoded by bktB (H16_A1445)
   enzyme: acetoacetyl-CoA β-ketothiolase [Metallosphaera sedula], encoded by Msed_0656 (A4YEH9)
   enzyme: acetoacetyl-CoA thiolase, gene not recorded
   enzyme: acetyl-CoA acetyltransferase [Escherichia coli], encoded by atoB (b2224); inhibited by acetoacetyl-CoA; located in cytosol
   enzyme: acetyl-CoA acetyltransferase [Cereibacter sphaeroides], encoded by phaA (Q3IZW1)
   enzyme: acetyl-CoA acetyltransferase [Homo sapiens], encoded by ACAT2 (Q9BWD1)
   enzyme: acetyl-CoA acetyltransferase [Clostridium acetobutylicum], encoded by thl (CA_C2873); inhibited by iodoacetamide, 5,5'-dithio-bis-2-nitrobenzoate, coenzyme A (competitive), ATP, butanoyl-CoA; located in cytosol
   enzyme: acetyl-CoA C-acetyltransferase [Methylibium petroleiphilum PM1], encoded by Mpe_A3367 (A2SL81)
   enzyme: acetyl-CoA acetyltransferase [Saccharomyces cerevisiae], encoded by ERG10 (YPL028W); located in cytoplasm
   enzyme: acetyl-CoA acetyltransferase [Arabidopsis thaliana], encoded by AACT2, AACT1
   enzyme: acetyl-CoA acetyltransferase [Methanothermococcus thermolithotrophicus], encoded by mvaE (A0A384E138)
2. acetoacetyl-CoA + H2O + acetyl-CoA <=> H+ + coenzyme A + (S)-3-hydroxy-3-methylglutaryl-CoA (EC 2.3.3.10; HYDROXYMETHYLGLUTARYL-COA-SYNTHASE-RXN)
   enzyme: hydroxymethylglutaryl-CoA synthase [Homo sapiens], encoded by HMGCS1 (Q01581), HMGCS2 (P54868)
   enzyme: hydroxymethylglutaryl-CoA synthase [Enterococcus faecalis], encoded by mvaS (Q9FD71); cofactors: Mg2+
   enzyme: hydroxymethyl glutaryl-CoA synthase [Ustilago maydis], encoded by Hcs1 (UMAG_05362)
   enzyme: hydroxymethylglutaryl-CoA synthase [Saccharomyces cerevisiae], encoded by hmgS (YML126C); inhibited by Cd2+, 2-bromoacetyl CoA, acetoacetyl-CoA (competitive), (S)-3-hydroxy-3-methylglutaryl-CoA (competitive), phenylarsenious oxide, coenzyme A, N-ethylmaleimide, p-chloromercuribenzoate, arsenite
   enzyme: hydroxymethylglutaryl CoA synthase [Arabidopsis thaliana], encoded by BAP1 (At4g11820)
   enzyme: hydroxymethylglutaryl-CoA synthase [Haloferax volcanii], encoded by hmgB (HVO_2419)
   enzyme: hydroxymethylglutaryl-CoA synthase [Methanothermococcus thermolithotrophicus], encoded by hmgS (A0A384E143)
3. 2 H+ + 2 NADPH + (S)-3-hydroxy-3-methylglutaryl-CoA <=> 2 NADP+ + coenzyme A + (R)-mevalonate (EC 1.1.1.34; 1.1.1.34-RXN)
   enzyme: 3-hydroxy-3-methylglutaryl-coenzyme A reductase [Homo sapiens], encoded by HMGCR (P04035); inhibited by cholesterol
   enzyme: 3-hydroxy-3-methylglutaryl-CoA reductase [Saccharomyces cerevisiae], encoded by HMG1 (YML075C); inhibited by ergosterol; located in membrane
   enzyme: 3-hydroxy-3-methylglutaryl-coenzyme A reductase [Sulfolobus solfataricus], encoded by hmgA (SSO0531)
   enzyme: 3-hydroxy-3-methylglutaryl coenzyme A reductase [Arabidopsis thaliana], encoded by HMG1 (At1g76490)
   enzyme: hydroxymethylglutaryl-CoA reductase [Enterococcus faecalis], encoded by mvaE (Q9FD70); inhibited by fluvastatin (competitive)
   enzyme: 3-hydroxy-3methylglutary-CoA reductase [Saccharomyces cerevisiae], encoded by HMG2 (YLR450W); inhibited by ergosterol; located in membrane
   enzyme: 3-hydroxy-3methylglutary-CoA reductase [Thermoplasma acidophilum], encoded by mvaA (Q9C4N0)
   enzyme: 3-hydroxy-3methylglutary-CoA reductase [Haloferax volcanii], encoded by hmgA (HVO_2583)
   enzyme: 3-hydroxy-3methylglutary-CoA reductase [Methanothermococcus thermolithotrophicus], encoded by hmgA (A0A4V8GZY0)
4. (R)-mevalonate + ATP <=> H+ + (R)-5-phosphomevalonate + ADP (EC 2.7.1.36; MEVALONATE-KINASE-RXN)
   enzyme: mevalonate kinase [Methanocaldococcus jannaschii], encoded by mvk (MJ1087)
   enzyme: mevalonate kinase, gene not recorded
   enzyme: mevalonate kinase [Methanosarcina mazei], encoded by mvk (Q8PW39)
   enzyme: mevalonate kinase [Saccharomyces cerevisiae], encoded by ERG12 (YMR208W); located in cytoplasm
   enzyme: mevalonate kinase [Arabidopsis thaliana], encoded by MVK (At5g27450)
   enzyme: mevalonate kinase [Homo sapiens], encoded by MVK (Q03426); activated by (2E,6E)-farnesyl diphosphate (allosteric); inhibited by geranyl diphosphate
5. (R)-5-phosphomevalonate + ATP <=> (R)-mevalonate diphosphate + ADP (EC 2.7.4.2; PHOSPHOMEVALONATE-KINASE-RXN)
   enzyme: phosphomevalonate kinase, gene not recorded
   enzyme: phosphomevalonate kinase [Homo sapiens], encoded by PMVK (Q15126); located in peroxisomal lumen
   enzyme: phosphomevalonate kinase [Saccharomyces cerevisiae], encoded by ERG8 (YMR220W); located in cytoplasm
6. (R)-mevalonate diphosphate + ATP => isopentenyl diphosphate + CO2 + ADP + phosphate (EC 4.1.1.33; DIPHOSPHOMEVALONTE-DECARBOXYLASE-RXN)
   enzyme: mevalonate diphosphate decarboxylase [Arabidopsis thaliana], encoded by MVD1 (At2g38700)
   enzyme: mevalonate diphosphate decarboxylase [Saccharomyces cerevisiae], encoded by MVD1 (YNR043W)
   enzyme: diphosphomevalonate decarboxylase [Homo sapiens], encoded by MVD (P53602); inhibited by diphosphoglycolyl proline (competitive)
7. isopentenyl diphosphate <=> prenyl diphosphate (EC 5.3.3.2; IPPISOM-RXN)
   enzyme: IPP isomerase [Saccharomyces cerevisiae], encoded by IDI1 (YPL117C); located in cytoplasm
   enzyme: isopentenyl diphosphate isomerase [Arabidopsis thaliana], encoded by IPP2 (At3g02780), IPP1 (At5g16440)
   enzyme: isopentenyl-diphosphate delta-isomerase [Homo sapiens], encoded by IDI1 (Q13907); activated by Mg2+ (allosteric); located in peroxisome
   enzyme: isopentenyl-diphosphate Δ-isomerase [Escherichia coli], encoded by idi (b2889); cofactors: Zn2+, Mg2+; inhibited by bromohydrin of isopentenyl pyrophosphate, iodoacetamide; located in cytosol
   enzyme: isopentenyl-diphosphate delta-isomerase [Homo sapiens], encoded by IDI2 (Q9BXS1); located in peroxisome
   enzyme: isopentenyl-diphosphate δ-isomerase [Sulfolobus shibatae], encoded by fni (J5U23_00185); cofactors: Mg2+, FMN
   enzyme: isopentenyl pyrophosphate isomerase, gene not recorded
   enzyme: IPP isomerase [Halobacterium sp. NRC-1], encoded by idiA (A0A4D6GUU4)
   enzyme: IPP isomerase [Methanocaldococcus jannaschii], encoded by fni (MJ0862)
8. prenyl diphosphate + isopentenyl diphosphate => geranyl diphosphate + diphosphate (EC 2.5.1.1; GPPSYN-RXN)
   enzyme: dimethylallyltransferase [Saccharomyces cerevisiae], encoded by FPP1 (YJL167W); located in cytoplasm
   enzyme: dimethylallyltransferase [Homo sapiens], encoded by FDPS (P14324); cofactors: Mg2+
   enzyme: geranyl pyrophosphate synthase [Hevea brasiliensis], encoded by hbgg (Q94ID7)
   enzyme: geranyl diphosphate synthase [Penicillium aethiopicum], encoded by VrtD (D7PHZ5)
   enzyme: geranylpyrophosphate synthase [Arabidopsis thaliana], encoded by GPPS (At2g34630); located in chloroplast
   enzyme: dimethylallyltranstransferase [Methanothermobacter marburgensis], encoded by idsA (MTBMA_c05390); activated by Mn2+ (allosteric), Mg2+ (allosteric)
   enzyme: geranyl pyrophosphate synthase [Mentha x piperita], encoded by GPPS-lsu (Q9SBR3) + GPPS-ssu (Q9SBR4); inhibited by zoledronate (competitive), pamidronate, minodronate (competitive), alendronate, herbicide 14A, risedronate
   enzyme: geranyl diphosphate synthase, gene not recorded (protein GPPS.SSU + GPPS.LSU)
   enzyme: geranyl diphosphate synthase, gene not recorded (protein stellata-2,6,19-triene synthase); cofactors: Mg2+
   enzyme: geranyl pyrophosphate synthase [Capsicum annuum], encoded by GGPPS (P80042)
   enzyme: dimethylallyltransferase [Homo sapiens], encoded by GGPS1 (O95749)
   enzyme: dimethylallyltranstransferase [Artemisia annua], encoded by FPS1 (CTI12_AA043570)
   enzyme: dimethylallyltranstransferase [Arabidopsis thaliana], encoded by FPS1 (At5g47770)
   enzyme: geranyl diphosphate synthase [Escherichia coli], encoded by ispA (b0421); cofactors: Mg2+; inhibited by iodoacetamide; located in cytosol
   enzyme: geranyl diphosphate synthase [Ips pini], encoded by GPPS (Q58GE8)
   enzyme: geranyl diphosphate synthase [Clarkia breweri], encoded by GPPS.LSU, GPPS.SSU
   enzyme: geranyl diphosphate synthase [Aspergillus stellatus], encoded by Stl-SS
   follows step 6
9. geranyl diphosphate + isopentenyl diphosphate => (2E,6E)-farnesyl diphosphate + diphosphate (EC 2.5.1.10; FPPSYN-RXN)
   enzyme: farnesyl diphosphate synthase, gene not recorded (protein stellata-2,6,19-triene synthase); cofactors: Mg2+
   enzyme: ω,E,E-farnesyl diphosphate synthase [Homo sapiens], encoded by GGPS1 (O95749)
   enzyme: ω,E,E-farnesyl diphosphate synthase [Ginkgo biloba], encoded by FPS (Q5YJK5); located in cytosol
   enzyme: ω,E,E-farnesyl diphosphate synthase [Mycobacterium tuberculosis], encoded by Rv3398c; cofactors: Mg2+
   enzyme: ω,E,E-farnesyl diphosphate synthase [Capsicum annuum], encoded by GGPPS (P80042)
   enzyme: ω,E,E-farnesyl diphosphate synthase [Arabidopsis thaliana], encoded by FPS1 (At5g47770), FPS2 (At4g17190)
   enzyme: ω,E,E-farnesyl diphosphate synthase [Methanothermobacter marburgensis], encoded by idsA (MTBMA_c05390); activated by Mg2+ (allosteric), Mn2+ (allosteric)
   enzyme: farnesyl diphosphate synthase [Escherichia coli], encoded by ispA (b0421); cofactors: Mg2+; inhibited by iodoacetamide; located in cytosol
   enzyme: ω,E,E-farnesyl diphosphate synthase [Homo sapiens], encoded by FDPS (P14324); cofactors: Mg2+
   enzyme: farnesyl pyrophosphate synthase [Hevea brasiliensis], encoded by hbgg (Q94ID7)
   enzyme: farnesyl diphosphate synthase, gene not recorded (protein phomopsene synthase)
   enzyme: ω,E,E-farnesyl diphosphate synthase [Saccharomyces cerevisiae], encoded by FPP1 (YJL167W); located in cytoplasm
   enzyme: farnesyl diphosphate synthase [Solanum lycopersicum], encoded by LeFPS1 (O65004); cofactors: Mg2+
   enzyme: farnesyl diphosphate synthase [Diaporthe amygdali], encoded by PS
   enzyme: farnesyl diphosphate synthase [Aspergillus stellatus], encoded by Stl-SS
   follows step 6
10. 2 (2E,6E)-farnesyl diphosphate => presqualene diphosphate + diphosphate (EC 2.5.1.103; RXN-12263)
   enzyme: farnesyl-diphosphate:farnesyl-diphosphate farnesyltransferase [Panax ginseng], encoded by PSS (O48666)
   enzyme: farnesyl-diphosphate:farnesyl-diphosphate farnesyltransferase [Arabidopsis thaliana], encoded by SQS2 (At4g34650), SQS1 (At4g34640); located in endoplasmic reticulum
   enzyme: squalene synthase [Botryococcus braunii], encoded by SS (Q9SDW9)
   enzyme: presqualene diphosphate synthase [Rhodopseudomonas palustris BisB5], encoded by hpnD (Q133E1)
   enzyme: farnesyl-diphosphate:farnesyl-diphosphate farnesyltransferase [Saccharomyces cerevisiae], encoded by ERG9 (YHR190W)
   enzyme: presqualene diphosphate synthase [Botryococcus braunii], encoded by SSL-1 (G0Y286)
   enzyme: farnesyl-diphosphate:farnesyl-diphosphate farnesyltransferase [Homo sapiens], encoded by FDFT1 (P37268); inhibited by zaragozic acid C (competitive); located in endoplasmic reticulum
11. presqualene diphosphate + NAD(P)H + H+ => squalene + NAD(P)+ + diphosphate (EC 2.5.1.21; RXN66-281)
   enzyme: presqualene diphosphate:farnesyl-diphosphate farnesyltransferase [Arabidopsis thaliana], encoded by SQS1 (At4g34640), SQS2 (At4g34650); located in endoplasmic reticulum
   enzyme: presqualene diphosphate:farnesyl-diphosphate farnesyltransferase [Panax ginseng], encoded by PSS (O48666)
   enzyme: presqualene diphosphate:farnesyl-diphosphate farnesyltransferase [Saccharomyces cerevisiae], encoded by ERG9 (YHR190W)
   enzyme: presqualene diphosphate:farnesyl-diphosphate farnesyltransferase [Homo sapiens], encoded by FDFT1 (P37268); located in endoplasmic reticulum
12. squalene + oxygen + a reduced [NADPH-hemoprotein reductase] => (3S)-2,3-epoxy-2,3-dihydrosqualene + H2O + an oxidized [NADPH-hemoprotein reductase] (EC 1.14.14.17; SQUALENE-MONOOXYGENASE-RXN)
   enzyme: squalene,NADPH:oxygen oxidoreductase (2,3-epoxidizing) [Homo sapiens], encoded by SQLE (Q14534); cofactors: FAD; inhibited by tellurite (noncompetitive), selenite (noncompetitive); located in endoplasmic reticulum
   enzyme: squalene epoxidase [Panax notoginseng], encoded by SE (Q1PID4)
   enzyme: squalene monooxygenase [Methylococcus capsulatus], encoded by MCA2872 (Q603D5)
   enzyme: squalene,NADPH:oxygen oxidoreductase (2,3-epoxidizing) [Saccharomyces cerevisiae], encoded by ERG1 (YGR175C); cofactors: FAD, NADPH; inhibited by terbinafine
   enzyme: squalene monooxygenase [Arabidopsis thaliana], encoded by SQE1 (At1g58440)
   enzyme: squalene,hydrogen-donor:oxygen oxidoreductase (2,3-epoxidizing) [Saccharomyces cerevisiae], encoded by ERG1 (YGR175C); cofactors: FAD, NADPH; inhibited by terbinafine
13. (3S)-2,3-epoxy-2,3-dihydrosqualene => lanosterol (EC 5.4.99.7; LANOSTEROL-SYNTHASE-RXN)
   enzyme: lanosterol synthase [Methylococcus capsulatus], encoded by osc (Q603D4)
   enzyme: lanosterol synthase [Homo sapiens], encoded by LSS (P48449); inhibited by Ro 48-8701; located in endoplasmic reticulum
   enzyme: 2,3-oxidosqualene-lanosterol cyclase [Saccharomyces cerevisiae], encoded by ERG7 (YHR072W)
14. lanosterol + 3 oxygen + 3 reduced [NADPH-hemoprotein reductase] => 4,4-dimethyl-5-α-cholesta-8,14,24-trien-3-β-ol + formate + 3 oxidized [NADPH-hemoprotein reductase] + 4 H2O + H+ (EC 1.14.14.154; RXN3O-130)
   enzyme: lanosterol 14a-demethylase [Saccharomyces cerevisiae], encoded by ERG11 (YHR007C); inhibited by buthiobate, ketoconazole; located in plasma membrane (sensu Fungi)
   enzyme: lanosterol 14α-demethylase [Homo sapiens], encoded by CYP51A1 (Q16850); inhibited by ketoconazole, miconazole; located in endoplasmic reticulum
15. 4,4-dimethyl-5-α-cholesta-8,14,24-trien-3-β-ol + NADPH + H+ => 14-demethyllanosterol + NADP+ (EC 1.3.1.70; RXN66-306)
   enzyme: C-14 sterol reductase [Saccharomyces cerevisiae], encoded by ERG24 (YNL280C); inhibited by fenpropimorph
   enzyme: 4,4-dimethyl-5α-cholesta-8,24-dien-3β-ol:NADP+ Δ14-oxidoreductase [Homo sapiens], encoded by LBR (Q14739); inhibited by 2,6-dimethyl-4-tridecyl-morpholine, cis-fenpropimorph; located in nuclear inner membrane
16. 14-demethyllanosterol + 3 oxygen + 6 ferrocytochrome b5 + 5 H+ => 4α-carboxy-4β-methyl-5α-cholesta-8,24-dien-3β-ol + 6 ferricytochrome b5 + 4 H2O (EC 1.14.18.9; RXN-13712)
   enzyme: 4,4-dimethylzymosterol C4α-methyl monooxygenase [Saccharomyces cerevisiae], encoded by ERG25 (YGR060W)
   enzyme: 4,4-dimethylzymosterol C4-methyl monooxygenase [Homo sapiens], encoded by MSMO1 (Q15800); located in endoplasmic reticulum membrane, plasma membrane (sensu Animalia)
17. 4α-carboxy-4β-methyl-5α-cholesta-8,24-dien-3β-ol + NAD(P)+ => 3-dehydro-4-methylzymosterol + NAD(P)H + CO2 (EC 1.1.1.170; RXN66-313)
   enzyme: 4α-carboxy-4β-methyl-5α-cholesta-8,24-dien-3β-ol 3-dehydrogenase (decarboxylating) [Homo sapiens], encoded by NSDHL (Q15738)
   enzyme: 4α-carboxy-4β-methyl-5α-cholesta-8,24-dien-3β-ol:NAD(P)+ 3-oxidoreductase (decarboxylating) [Saccharomyces cerevisiae], encoded by ERG26 (YGL001C); located in endoplasmic reticulum lumen
18. H+ + 3-dehydro-4-methylzymosterol + NADPH => 4α-methyl-5α-cholesta-8,24-dien-3β-ol + NADP+ (EC 1.1.1.270; RXN66-314)
   enzyme: 4α-methylzymosterol 3-dehydrogenase [Homo sapiens], encoded by HSD17B7 (UNQ2563/PRO6243); located in endoplasmic reticulum membrane
   enzyme: 3-keto-4-methylzymosterol reductase [Saccharomyces cerevisiae], encoded by ERG27 (YLR100W); located in endoplasmic reticulum lumen
   enzyme: 3-dehydro-4-methylzymosterol 3-reductase [Methylococcus capsulatus], encoded by sdmB (MCA1017)
19. 4α-methyl-5α-cholesta-8,24-dien-3β-ol + 3 oxygen + 6 ferrocytochrome b5 + 5 H+ => 4α-carboxy-5α-cholesta-8,24-dien-3β-ol + 6 ferricytochrome b5 + 4 H2O (EC 1.14.18.9; RXN-13709)
   enzyme: 4-α-methylzymosterol C4-methyl monooxygenase [Homo sapiens], encoded by MSMO1 (Q15800); located in endoplasmic reticulum membrane, plasma membrane (sensu Animalia)
   enzyme: 4-α-methylzymosterol C4α-methyl monooxygenase [Saccharomyces cerevisiae], encoded by ERG25 (YGR060W)
20. 4α-carboxy-5α-cholesta-8,24-dien-3β-ol + NAD(P)+ => zymosterone + NAD(P)H + CO2 (EC 1.1.1.170; RXN66-318)
   enzyme: 4α-carboxy-5α-cholesta-8,24-dien-3β-ol:NAD(P)+ 3-dehydrogenase (decarboxylating) [Homo sapiens], encoded by NSDHL (Q15738)
   enzyme: 4α-carboxy-5α-cholesta-8,24-dien-3β-ol:NAD(P)+ 3-oxidoreductase (decarboxylating) [Saccharomyces cerevisiae], encoded by ERG26 (YGL001C); located in endoplasmic reticulum lumen
21. H+ + zymosterone + NADPH => zymosterol + NADP+ (EC 1.1.1.270; RXN66-319)
   enzyme: 5α-cholesta-8,24-dien-3-one reductase [Saccharomyces cerevisiae], encoded by ERG27 (YLR100W); located in endoplasmic reticulum lumen
   enzyme: 5α-cholesta-8,24-dien-3-one reductase [Homo sapiens], encoded by HSD17B7 (UNQ2563/PRO6243); located in endoplasmic reticulum membrane
22. S-adenosyl-L-methionine + zymosterol => H+ + S-adenosyl-L-homocysteine + fecosterol (EC 2.1.1.41; RXN3O-178)
   enzyme: SAM:C-24 sterol methyltransferase [Saccharomyces cerevisiae], encoded by ERG6 (YML008C)
23. fecosterol <=> episterol (EC 5.3.3.5; RXN3O-203)
   enzyme: C-8 sterol isomerase [Saccharomyces cerevisiae], encoded by ERG2 (YMR202W)
24. episterol + oxygen + 2 ferrocytochrome b5 + 2 H+ => ergosta-5,7,24(28)-trien-3β-ol + 2 H2O + 2 ferricytochrome b5 (EC 1.14.19.20; RXN3O-218)
   enzyme: episterol C-5 desaturase [Chlamydomonas reinhardtii], encoded by ERG3 (A8JFB0)
   enzyme: C-5 sterol desaturase [Saccharomyces cerevisiae], encoded by ERG3 (YLR056W)
   enzyme: epi-sterol-desaturase, gene not recorded (protein Δ7-sterol-C5-desaturase)
   enzyme: C-5 sterol desaturase [Arabidopsis thaliana], encoded by DWF7
25. ergosta-5,7,24(28)-trien-3β-ol + oxygen + a reduced [NADPH-hemoprotein reductase] => ergosta-5,7,22,24(28)-tetraen-3β-ol + 2 H2O + an oxidized [NADPH-hemoprotein reductase] (EC 1.14.19.41; RXN3O-227)
   enzyme: C-22 sterol desaturase [Saccharomyces cerevisiae], encoded by ERG5 (YMR015C); inhibited by carbon monoxide
26. ergosta-5,7,22,24(28)-tetraen-3β-ol + NADPH + H+ => ergosterol + NADP+ (EC 1.3.1.71; 1.3.1.71-RXN)
   enzyme: C-24 sterol reductase [Saccharomyces cerevisiae], encoded by ERG4 (YGL012W); located in endoplasmic reticulum lumen

Genes (94): PS417_10515, ACAT1, mvaE, thlA1, phbA, bktB, Msed_0656, atoB, phaA, ACAT2, thl, Mpe_A3367, ERG10, AACT2, AACT1, HMGCS1, HMGCS2, mvaS, Hcs1, hmgS, BAP1, hmgB, HMGCR, HMG1, hmgA, HMG2, mvaA, mvk, ERG12, MVK, PMVK, ERG8, MVD1, MVD, IDI1, IPP2, idi, IDI2, fni, IPP1, idiA, FPP1, FDPS, hbgg, VrtD, GPPS, idsA, GPPS-lsu, GPPS-ssu, GGPPS, GGPS1, FPS1, ispA, GPPS.LSU, GPPS.SSU, Stl-SS, FPS, Rv3398c, FPS2, LeFPS1, PS, PSS, SQS2, SS, hpnD, ERG9, SSL-1, FDFT1, SQS1, SQLE, SE, MCA2872, ERG1, SQE1, osc, LSS, ERG7, ERG11, CYP51A1, ERG24, LBR, ERG25, MSMO1, NSDHL, ERG26, HSD17B7, ERG27, sdmB, ERG6, ERG2, ERG3, DWF7, ERG5, ERG4
